A KEGG ortholog group

[Functional classification]
  KEGG Orthology (KO) > Not Included in Pathway or Brite > Unclassified: metabolism > Enzymes with EC numbers
  Enzymes > 1. Oxidoreductases > 1.14  Acting on paired donors, with incorporation or reduction of molecular oxygen > 1.14.11  With 2-oxoglutarate as one donor, and incorporation of one atom of oxygen into each donor > 1.14.11.45  this ortholog

The ortholog described above: L-isoleucine 4-hydroxylase
KEGG ortholog K20418
Symbol: ido
EC: 1.14.11.45

[Cross-references]
  COG: COG4340

[References]
  Smirnov SV et al. Metabolic engineering of Escherichia coli to produce (2S, 3R, 4S)-4-hydroxyisoleucine. Appl Microbiol Biotechnol 88:719-26 (2010) doi:10.1007/s00253-010-2772-3
